Text mining of the figure suggests these Homo sapiens genes: NECTIN1, NECTIN3, DAB1, CRK, FBXO45, CP, ITSN1, SOCS7, CDC42, MTOR, VAMP7, SNAP25, GRIP1, VLDLR

Caption: Modeling of the multiple functions of Reelin during migration, dendritic growth and synaptic development and the corresponding signaling pathways: (A,A’). During the early steps of cortical development, early born neurons perform a radial glia-independent somal translocation. Reelin triggers an interaction between Cajal–Retzius cells (CR) and the neuron leading process through N-cadherin and nectins. (B,B’,B’’). As the neocortex develops, the cerebral wall increases in thickness. The somal translocation mode of migration is gradually replaced by a radial migration subdivided into four steps: a short bipolar migration during which postmitotic cells move away from the ventricular zone (VZ) (not depicted here), followed by a radial glia-independent multipolar migration. Cells then switch to a radial glia-dependent but Reelin-independent bipolar locomotion and finish their journey with a terminal somal translocation. While the full-length Reelin is produced and mainly located at the marginal zone (MZ), cleavage fragments of Reelin depleted of the C-t fragment, namely R3-6, N-R2 and N-R6, diffuse from the MZ into the depth of the tissue to reach and signal to multipolar neurons. R3-6 and/or N-R6 interaction with ApoER2 receptors induces the movement of multipolar neurons towards the cortical plate (CP) and a timely subsequent switch from multipolar to bipolar migration. This depends on a Reelin-triggered interaction and activation of N-cadherin with fibroblast growth factors (FGF) receptors (FGFRs) and the downstream effectors Extracellular signal-regulated protein kinases 1 and 2 (Erk1/2). When bipolar locomoting neurons reach the top of the cortical plate (CP), Reelin triggers the detachment from the radial glia and induces a switch from the locomotion mode of migration into the terminal somal translocation. This requires the interaction of full-length Reelin and/or any of its processing fragments containing the central part R3-6 with VLDLR and ApoER2 to stimulate the interaction of Integrins α5β1 on the neuron leading process with fibronectin located at the MZ. Both multipolar migration and terminal somal translocation require activation of the small GTPase Rap1 and of the Phosphoinositide 3-kinase (PI3K)/Akt/n-cofilin pathway. (C,C’). After completion of migration, the leading process transforms into apical dendrites. Reelin triggers dendritic growth and branching in the cerebral cortex and hippocampus. Several mechanisms are involved. All these events seem to be regulated by PI3K: Activation of the mammalian target of rapamycin (mTor)/S6 kinase 1 (S6K1) pathway that could regulate protein synthesis; regulation of the actin cytoskeleton through n-cofilin; and promotion of the translocation of the Golgi into the longest dendrite in a Cdc42-dependent manner. (D,D’). Dendritic spines are small protrusions arising from the dendritic shaft where most excitatory synapses reside. Reelin regulates their density in the hippocampus and the cerebral cortex. Synaptic plasticity is the ability of a synapse to modify its strength and is also influenced by Reelin that accumulates at synaptic contacts. N-methyl-D-aspartate (NMDA) and α-amino-3-hydroxy-5-methyl-4-isoxazolepropionic acid (AMPA)-type glutamate receptors (NMDARs and AMPARs ) are two postsynaptic ionotropic receptors directly involved in synaptic plasticity. Reelin modulates the subunit composition of NMDARs, its phosphorylation, its calcium conductance and potentiation. Reelin also facilitates the insertion of AMPARs in postsynaptic membranes and presynaptic release of neurotransmitters. Core components VLDLR and/or ApoER2, Src family kinases (SFK) and Dab1 are involved in most Reelin functions. Dab1 is polyubiquitinated by an E3 ubiquitin ligase complex containing Cullin 5 (Cul5), Rbx2 and SOCS7 and is subsequently degraded by the proteasome. This rapid downregulation of the signal is necessary for a correct organization of the CP. Its function in Reelin-induced dendritic growth and at the synapse has not been investigated. The PI3K/Akt pathway is also involved in all these Reelin functions but was apparently not crucial for early somal translocation. See the text for more details.
Paper: Reelin Functions, Mechanisms of Action and Signaling Pathways During Brain Development and Maturation. Yves Jossin. Biomolecules. 2020 Jun;10(6):964. PMC7355739, F2
Pathway figure: Modeling of the multiple functions of Reelin during migration, dendritic growth and synaptic development and the corresponding signaling pathways: (A,A’)
